Complex: LSM2-8 complex, variant LSM3B-LSM6A
Organism: Arabidopsis thaliana
Complex Portal accession: CPX-1353
Assembly: Heteroheptamer

A ringshaped protein complex that selectively binds to snRNAs and to unspliced transcripts localized within the nucleus. In the U6 snRNP spliceosome machinery stabilises U6 small nuclear RNA (U6 snRNA) to ensure the efficiency and accuracy of constitutive and alternative splicing of selected pre-mRNAs depending on the environmental conditions. Loss of LMS8 leads to a range of severe developmental abnormalities.

Gene Ontology: mRNA splicing, via spliceosome (GO:0000398); Lsm2-8 complex (GO:0120115); nucleus (GO:0005634); U6 snRNA binding (GO:0017070)

Components:
- LSM4 (Sm-like protein LSM4, UniProt F4K4E3), 1 copy
- LSM2 (Sm-like protein LSM2, UniProt Q1H595), 1 copy
- LSM8 (Sm-like protein LSM8, UniProt Q8VYI0), 1 copy
- LSM3B (Sm-like protein LSM3B, UniProt Q9C6K5), 1 copy
- LSM5 (Sm-like protein LSM5, UniProt Q9FKB0), 1 copy
- LSM6A (Sm-like protein LSM6A, UniProt Q9M1Z3), 1 copy
- LSM7 (Sm-like protein LSM7, UniProt Q9SI54), 1 copy

Evidence: biological system reconstruction evidence based on inference from background scientific knowledge used in manual assertion (ECO:0005547)
References: PMID 23221597, PMID 23620288, PMID 28482101